Organism: Enterobacter sp. (strain 638)

Sub-pathway: D-xylulose 5-phosphate from L-arabinose (bacterial route)
Step 1 of 3: L-arabinose isomerase, gene araA (Ent638_0609), UniProt A4W6G6, EC 5.3.1.4
  beta-L-arabinopyranose = L-ribulose [RHEA:14821]
  Cofactors: Mn(2+)
  Evidence for the pathway: by sequence model
Step 2 of 3: Ribulokinase, gene araB (Ent638_0610), UniProt A4W6G7, EC 2.7.1.16
  D-ribulose + ATP = D-ribulose 5-phosphate + ADP + H(+) [RHEA:17601]
  L-ribulose + ATP = L-ribulose 5-phosphate + ADP + H(+) [RHEA:22072]
  Evidence for the pathway: by sequence model

Pathway: L-arabinose degradation via L-ribulose (carbohydrate degradation) in Enterobacter sp. (strain 638).
